Caption: A. Commonly used pharmacological inhibitors for various trafficking and signaling regulators that have roles in GPCR signal compartmentalization. B. Approaches for local signal disruption or generation. Chemically induced dimerization-based methods enable the rapid recruitment of genetic disruptors of GPCR/G protein signaling, control over effector functions, and modulation of organelle phospholipid composition and positioning. Complementary tethered light-controlled adenylyl cyclase isoforms provide tight spatiotemporal control over cAMP generation. tmAC = transmembrane adenylyl cyclase; sAC = soluble adenylyl cyclase; CID = chemically-induced dimerization; PDE = phosphodiesterase; DDA= 2′,5′-Dideoxyadenosine; 1,6-HD = 1,6-Hexanediol; IBMX = 3-isobutyl-1-methylxanthine; LRE-1 = 6-chloro-N4-cyclopropyl-N4-(2-thienylmethyl)-2,4-pyrimidinediamine; KH7 = (±)-2-(1H-benzimidazol-2-ylthio)propanoic acid 2-[(5-bromo-2-hydroxyphenyl)methylene]hydrazide
Paper: Chemical biology approaches to resolve the subcellular GPCR signaling landscape. Andreas Bock, et al. Nat Chem Biol. 2025 Aug;21(8). PMC12240866, F2
Pathway figure: Chemical and chemogenetic tools for spatial tuning of the GPCR pathway
